Reaction: 4-deoxy-4-formamido-alpha-L-arabinopyranosyl di-trans,octa-cis-undecaprenyl phosphate (MNXM1364672) + H2O (WATER) = 4-amino-4-deoxy-alpha-L-arabinopyranosyl di-trans,octa-cis-undecaprenyl phosphate (MNXM1365325) + formate (MNXM39)
Mass and charge balanced.
Compounds:
- 4-deoxy-4-formamido-alpha-L-arabinopyranosyl di-trans,octa-cis-undecaprenyl phosphate (MNXM1364672; chebi:58909), C61H99NO8P, charge -1, SMILES CC(C)=CCC/C(C)=C/CC/C(C)=C/CC/C(C)=C\CC/C(C)=C\CC/C(C)=C\CC/C(C)=C\CC/C(C)=C\CC/C(C)=C\CC/C(C)=C\CC/C(C)=C\COP(=O)([O-])O[C@@H]1OC[C@H](NC=O)[C@H](O)[C@H]1O
- H2O (WATER; mnx:WATER), H2O, charge 0, SMILES [H]O[H]
- 4-amino-4-deoxy-alpha-L-arabinopyranosyl di-trans,octa-cis-undecaprenyl phosphate (MNXM1365325; chebi:60463), C60H100NO7P, charge 0, SMILES CC(C)=CCC/C(C)=C/CC/C(C)=C/CC/C(C)=C\CC/C(C)=C\CC/C(C)=C\CC/C(C)=C\CC/C(C)=C\CC/C(C)=C\CC/C(C)=C\CC/C(C)=C\COP(=O)([O-])O[C@@H]1OC[C@H]([NH3+])[C@H](O)[C@H]1O
- formate (MNXM39; chebi:15740), CHO2, charge -1, SMILES [H]C(=O)[O-]

The same reaction in each source database:
- MetaCyc: 4-deoxy-4-formamido-alpha-L-arabinopyranosyl ditrans,octacis-undecaprenyl phosphate + H2O => 4-amino-4-deoxy-alpha-L-arabinopyranosyl ditrans,octacis-undecaprenyl phosphate + formate
- Rhea: 4-deoxy-4-formamido-alpha-L-arabinopyranosyl di-trans,octa-cis-undecaprenyl phosphate + H2O = 4-amino-4-deoxy-alpha-L-arabinopyranosyl di-trans,octa-cis-undecaprenyl phosphate + formate
- ModelSEED: H2O + Undecaprenyl phosphate alpha-L-Ara4FN = Formate + Undecaprenyl phosphate alpha-L-Ara4N

Names: 4-deoxy-4-formamido-L-arabinose-phosphoundecaprenol amidohydrolase; R07662; 4-deoxy-4-formamido-L-arabinose-phosphoundecaprenol deformylase
EC numbers: 3.5.1.-; 3.5.1.n3 (4-deoxy-4-formamido-L-arabinose-phosphoundecaprenol deformylase)
Source identifiers: MetaCyc RXN0-5409, Rhea 27734, ModelSEED rxn07477
MetaNetX MNXR196022
